Doxepin
Rattus norvegicus, Comparative Toxicogenomics Database, MeSH D004316

Doxepin results in increased expression of mRNA:
- Sod1 (PMID 10721683)
- Tmprss2 (PMID 32808185)

Doxepin results in increased phosphorylation of protein:
- Akt1 (PMID 31743544)

Doxepin results in increased expression of protein:
- Htr1a (PMID 1589591)

Interactions in context:
- 2-(4-morpholinyl)-8-phenyl-4H-1-benzopyran-4-one inhibits the reaction [Doxepin inhibits the reaction [lipopolysaccharide, Escherichia coli O111 B4 results in decreased phosphorylation of AKT1 protein]] (PMID 31743544)
- Doxepin inhibits the reaction [lipopolysaccharide, Escherichia coli O111 B4 results in decreased phosphorylation of AKT1 protein] (PMID 31743544)
- 2-(4-morpholinyl)-8-phenyl-4H-1-benzopyran-4-one inhibits the reaction [Doxepin inhibits the reaction [lipopolysaccharide, Escherichia coli O111 B4 results in increased secretion of IL1B protein]] (PMID 31743544)
- Doxepin inhibits the reaction [lipopolysaccharide, Escherichia coli O111 B4 results in increased secretion of IL1B protein] (PMID 31743544)
- Doxepin inhibits the reaction [SLC22A2 protein results in increased uptake of mepiquat] (PMID 33639197)
- 2-(4-morpholinyl)-8-phenyl-4H-1-benzopyran-4-one inhibits the reaction [Doxepin inhibits the reaction [lipopolysaccharide, Escherichia coli O111 B4 results in increased secretion of TNF protein]] (PMID 31743544)
- Doxepin inhibits the reaction [lipopolysaccharide, Escherichia coli O111 B4 results in increased secretion of TNF protein] (PMID 31743544)
